Pathway: pyruvate fermentation to lactate
Organism: Bacillus pumilus (strain SAFR-032)

Class: Fermentation

Sub-pathway: (S)-lactate from pyruvate
Step 1 of 1: L-lactate dehydrogenase, gene ldh (BPUM_0277), UniProt A8F9Q8, EC 1.1.1.27
  (S)-lactate + NAD(+) = pyruvate + NADH + H(+) [RHEA:23444]
  Regulation: Allosterically activated by fructose 1,6-bisphosphate (FBP).
  Location: Cytoplasm
  Evidence for the pathway: by sequence model
